Modular engineering of E. coli coculture for efficient production of resveratrol from glucose and arabinose mixture
Modular engineering of E. coli coculture for efficient production of resveratrol from glucose and arabinose mixture. Jia Li, et al. Synth Syst Biotechnol. 2022 Jun;7(2):718-729. PMC8927788, F1

Schematic diagram of the E. coli-E. coli coculture to accommodate resveratrol biosynthetic pathway from glucose and arabinose mixture. TAL, tyrosine ammonia lyase; 4CL, p-coumarate: CoA ligase; STS, stilbene synthase; saro_0803, resveratrol biosensor gene; serA, phosphoglycerate dehydrogenase gene.

Automatic matches of the figure's words to Mus musculus gene names (unchecked): oh, Tal, Sts
